Pathway figure: Carriers are under surveillance of the cytosolic quality control system
Paper: Biogenesis and function of the mitochondrial solute carrier (SLC25) family in yeast. Celina Nauerz, et al. Biol Chem. 2025 Jun 24;406(10-12). PMC12783890, F3
Automatic matches of the figure's words to Homo sapiens gene names (unchecked): HSPA1A, HSPA4, RESF1, TPI1, ARHGEF5, TIMELESS, HAVCR1, SMN1, PRPF6

Caption: Carriers are under surveillance of the cytosolic quality control system. Cytosolic factors control the early steps of the biogenesis of carrier proteins. If the synthesis of carrier proteins exceeds the capacity of the import machinery, carrier proteins can be degraded by the proteasome or packaged into cytosolic aggregates in an Hsp42-dependent reaction. Alternatively, carriers can be targeted to the ER surface by the GET complex from where they transfer to the TOM complex via the ER-SURF pathway or to get degraded by ER-associated degradation
